Equation: N(4)-{beta-D-GlcNAc-(1->2)-alpha-D-Man-(1->3)-[alpha-D-Man-(1->3)-[alpha-D-Man-(1->6)]-alpha-D-Man-(1->6)]-beta-D-Man-(1->4)-beta-D-GlcNAc-(1->4)-beta-D-GlcNAc}-L-asparaginyl-[protein] + 2 H2O = 2 alpha-D-mannopyranose + an N(4)-{beta-D-GlcNAc-(1->2)-alpha-D-Man-(1->3)-[alpha-D-Man-(1->6)]-beta-D-Man-(1->4)-beta-D-GlcNAc-(1->4)-beta-D-GlcNAc}-L-asparaginyl-[protein]
Left side:
- N(4)-{beta-D-GlcNAc-(1->2)-alpha-D-Man-(1->3)-[alpha-D-Man-(1->3)-[alpha-D-Man-(1->6)]-alpha-D-Man-(1->6)]-beta-D-Man-(1->4)-beta-D-GlcNAc-(1->4)-beta-D-GlcNAc}-L-asparaginyl-[protein]: GENERIC:14368; reactive part N(4)-{beta-D-GlcNAc-(1->2)-alpha-D-Man-(1->3)-[alpha-D-Man-(1->3)-[alpha-D-Man-(1->6)]-alpha-D-Man-(1->6)]-beta-D-Man-(1->4)-beta-D-GlcNAc-(1->4)-beta-D-GlcNAc}-L-Asn residue (CHEBI:60625)
- 2 x H2O [water]: CHEBI:15377; formula H2O, charge 0; SMILES O
Right side:
- 2 x alpha-D-mannopyranose [α-D-mannose]: CHEBI:28729; formula C6H12O6, charge 0; SMILES OC[C@H]1O[C@H](O)[C@@H](O)[C@@H](O)[C@@H]1O
- an N(4)-{beta-D-GlcNAc-(1->2)-alpha-D-Man-(1->3)-[alpha-D-Man-(1->6)]-beta-D-Man-(1->4)-beta-D-GlcNAc-(1->4)-beta-D-GlcNAc}-L-asparaginyl-[protein]: GENERIC:14369; reactive part an N(4)-{beta-D-GlcNAc-(1->2)-alpha-D-Man-(1->3)-[alpha-D-Man-(1->6)]-beta-D-Man-(1->4)-beta-D-GlcNAc-(1->4)-beta-D-GlcNAc}-L-Asn residue (CHEBI:60615)
Reaction SMILES (left to right): *N[C@@H](CC(=O)N[C@@H]1O[C@H](CO)[C@@H](O[C@@H]2O[C@H](CO)[C@@H](O[C@@H]3O[C@H](CO[C@H]4O[C@H](CO[C@H]5O[C@H](CO)[C@@H](O)[C@H](O)[C@@H]5O)[C@@H](O)[C@H](O[C@H]5O[C@H](CO)[C@@H](O)[C@H](O)[C@@H]5O)[C@@H]4O)[C@@H](O)[C@H](O[C@H]4O[C@H](CO)[C@@H](O)[C@H](O)[C@@H]4O[C@@H]4O[C@H](CO)[C@@H](O)[C@H](O)[C@H]4NC(C)=O)[C@@H]3O)[C@H](O)[C@H]2NC(C)=O)[C@H](O)[C@H]1NC(C)=O)C(*)=O.[H]O[H].[H]O[H]>>OC[C@H]1O[C@H](O)[C@@H](O)[C@@H](O)[C@@H]1O.OC[C@H]1O[C@H](O)[C@@H](O)[C@@H](O)[C@@H]1O.*N[C@@H](CC(=O)N[C@@H]1O[C@H](CO)[C@@H](O[C@@H]2O[C@H](CO)[C@@H](O[C@@H]3O[C@H](CO[C@H]4O[C@H](CO)[C@@H](O)[C@H](O)[C@@H]4O)[C@@H](O)[C@H](O[C@H]4O[C@H](CO)[C@@H](O)[C@H](O)[C@@H]4O[C@@H]4O[C@H](CO)[C@@H](O)[C@H](O)[C@H]4NC(C)=O)[C@@H]3O)[C@H](O)[C@H]2NC(C)=O)[C@H](O)[C@H]1NC(C)=O)C(*)=O
Status: approved, chemically balanced.

Enzymes curated in Swiss-Prot (8 proteins, 6 organisms):
- Arabidopsis thaliana (Mouse-ear cress): GMII (Q9LFR0; experimental; PMID:16460512)
- Drosophila melanogaster (Fruit fly): alpha-Man-IIa (Q24451; experimental; PMID:10504337)
- Homo sapiens (Human): MAN2A2 (P49641; by similarity); MAN2A1 (Q16706; physiological direction left-to-right; experimental; PMID:36280670)
- Rattus norvegicus (Rat): Man2a1 (P28494; experimental; PMID:1885615)
- Spodoptera frugiperda (Fall armyworm): (O18497; experimental; PMID:9061370)
- Mus musculus (Mouse): Man2a1 (P27046; by similarity); Man2a2 (Q8BRK9; by similarity)

Literature: PMID:36280670, PMID:1757461, PMID:18599462, PMID:212436, PMID:22819743, PMID:15721331, PMID:6445359, PMID:863880, PMID:7061502, PMID:8524845, PMID:11406577

Enzyme classification: EC 3.2.1.114, mannosyl-oligosaccharide 1,3-1,6-alpha-mannosidase
Gene Ontology function: GO:0004572 mannosyl-oligosaccharide 1,3-1,6-alpha-mannosidase activity
Cross-references: MetaCyc 3.2.1.114-RXN; KEGG R05984
Rhea entry RHEA:56052.
